SynGO synapse annotation of P2ry1
GO-CAM causal activity model. Organism: Rattus norvegicus.
Rationale: The paper defines pharmacological finger print to implicate P2Y receptors in modulation of transmitter release. Selected figures independently show subcellular fractionation/western blotting and immunocytochemical staining of isolated synaptosomes. Using commercial antibodies characterized for selective signal upon recombinant expression of cDNA the authors evidence both pre (Figure 5C) and post (6B) synaptic localization. 27/10/2017 Pim - The functional data shown in Figs.1-3 is not specific at the gene paralog level. Gene level involvement is inferred from the integration of gene expression data that assumes that the effects shown with non-specific pharmacological tools are mediated by the gene with the highest expression. - I agree to making this BP annotation w/o direct gene level intervention to capture the involvement of purinergic receptors at the synapse. - Two annotations will be made in this phase of the project relating to the data in Fig.3 ('regulation of presynaptic cytosolic calcium levels (GO:0099509)') and in Fig.1-2 ('regulation of SV exocytosis') - The signaling role of the receptors ('purinergic receptor signaling pathway (GO:0035587)') will be implemented in next phase of the project.. Experimental description: Materials and methods: Male Wistar (6-8 weeks of age 140-160g; Harlan Iberica, Barcelona, Spain) were used throughout this study.......
Gene products: P2ry1

Annotated activities:
1. activity of P2ry1 [PMID 16000618]
   part of: regulation of presynaptic cytosolic calcium ion concentration (occurs in glutamatergic synapse (part of hippocampal formation)) [PMID 16000618]